GPAT2, glycerol-3-phosphate sn-2-acyltransferase 2 (Arabidopsis thaliana)
============================================================

Lipid-related gene in the LIPID MAPS Proteome Database (LMP010980). Gene ID 839558. UniProt Q9FZ22.

Synonyms: ARABIDOPSIS THALIANA GLYCEROL-3-PHOSPHATE ACYLTRANSFERASE 2; ATGPAT2; glycerol-3-phosphate acyltransferase 2; GPAT2; T6A9.8; T6A9_8
Alternate names: glycerol-3-phosphate sn-2-acyltransferase 2
EC Number: 2.3.1.15
Summary: Encodes a member of a family of proteins with glycerol-3-phosphate acyltransferase activity.
Catalytic Activity: Acyl-CoA + sn-glycerol 3-phosphate = CoA + 1- acyl-sn-glycerol 3-phosphate.
Function: Esterifies acyl-group from acyl-ACP to the sn-1 position of glycerol-3-phosphate, an essential step in glycerolipid biosynthesis. {ECO:0000250}.
Pathway: Phospholipid metabolism; CDP-diacylglycerol biosynthesis; CDP-diacylglycerol from sn-glycerol 3-phosphate: step 1/3.
Similarity: Belongs to the GPAT/DAPAT family. {ECO:0000305}.
Subcellular Location: Membrane {ECO:0000305}; Multi-pass membrane protein {ECO:0000305}. Note=Not mitochondrial.
Tissue Specificity: Weakly or not expressed in roots, leaves, seedlings, developing siliques and flower buds. {ECO:0000269 PubMed:12897259}.
KEGG pathways: Glycerolipid metabolism; Glycerophospholipid metabolism; Metabolic pathways
BioCyc pathways: phosphatidylglycerol biosynthesis II (non-plastidic)
GO function: glycerol-3-phosphate O-acyltransferase activity (IEA)
GO process: CDP-diacylglycerol biosynthetic process (IEA)
GO component: integral component of membrane (IEA)
Domains: Phospholipid/glycerol acyltransferase